L-isoleucine biosynthesis in Rhodopseudomonas palustris (strain BisB18)

Class: Amino-acid biosynthesis

Sub-pathway: L-isoleucine from 2-oxobutanoate
Step 2 of 4: Ketol-acid reductoisomerase (NADP(+)), gene ilvC (RPC_3248), UniProt Q211Z6, EC 1.1.1.86
  (2R)-2,3-dihydroxy-3-methylbutanoate + NADP(+) = (2S)-2-acetolactate + NADPH + H(+) [RHEA:22068]
  (2R,3R)-2,3-dihydroxy-3-methylpentanoate + NADP(+) = (S)-2-ethyl-2-hydroxy-3-oxobutanoate + NADPH + H(+) [RHEA:13493]
  Cofactors: Mg(2+)
  Function: Involved in the biosynthesis of branched-chain amino acids (BCAA). Catalyzes an alkyl-migration followed by a ketol-acid reduction of (S)-2-acetolactate (S2AL) to yield (R)-2,3-dihydroxy-isovalerate. In the isomerase reaction, S2AL is rearranged via a Mg-dependent methyl migration to produce 3-hydroxy-3-methyl-2-ketobutyrate (HMKB). In the reductase reaction, this 2-ketoacid undergoes a metal-dependent reduction by NADPH to yield (R)-2,3-dihydroxy-isovalerate.
  Evidence for the pathway: by sequence model
